EC 1.2.1.12: glyceraldehyde-3-phosphate dehydrogenase (phosphorylating) (BRENDA) (part 3 of 17)
Reaction: D-glyceraldehyde 3-phosphate + phosphate + NAD+ = 3-phospho-D-glyceroyl phosphate + NADH + H+
Source tissue in Homo sapiens: erythrocyte [Lambeir 1991, Rogalski 1989, Heinz 1982, Wang 1980, Eby 1979, Gregus 2005, Omodeo Sale 2005, Omodeo-Sale 2007, Kim 2007b, Mountassif 2009, Koelln 2010, Guido 2010]; muscle [Lambeir 1991, Harris 1976]; brain [Ryzlak 1988, Heinz 1982]; liver [Ryzlak 1988, Heinz 1982, Ismail 2005, Kuravsky 2007, Shchutskaya 2008, Demarse 2009]; heart [Heinz 1982, Qvit 2016]; kidney [Heinz 1982]; lung [Heinz 1982]; muscle (skeletal muscle) [Heinz 1982]; fibroblast (in both fetal and senior cells, considerable GAPDH is present in intracellular domains characterized by significantly reduced catalysis. Human cells contain significant intracellular levels of enzymatically inactive GAPDH which is age-independent) [Mazzola 2003]; endothelial cell lung, microvascular [Graven 2003]; lung microvascular endothelial cell [Graven 2003]; U-937 cell [Yamaguchi 2003, Tsuchiya 2007, Cerella 2009]; skeletal muscle (for structural comparison) [Ismail 2005]; placenta [Jenkins 2006]; epithelial cell [Sojar 2005]; KB cell (KB cell line ATCC CCL17) [Sojar 2005]; HCT-116 cell [Carujo 2006]; C28/I2 cell (human juvenile costal chondrocyte cell) [Kim 2007a]; HEK-293T cell [Kim 2007a]; HeLa cell [Kim 2007a, Lu 2008, Maurer 2015]; sperm [Kuravsky 2007, Chaikuad 2011]; sperm (GAPDS exists in sperms bound to the fibrous sheath of the flagellum) [Shchutskaya 2008]; monocytic leukemia cell [Tsuchiya 2007]; neuroblastoma cell [Nakajima 2007, Barinova 2017]; SH-SY5Y cell [Nakajima 2007, Barinova 2017]; skeletal muscle [Vissing 2008, Kuravsky 2014, Kuravsky 2015]; vastus lateralis [Vissing 2008]; HEK-293 cell (infected with Japanese encephalitis virus) [Yang 2009]; A-549 cell [Demarse 2009]; NOSE1 cell (normal human ovarian surface epithelial cell line) [Zhou 2008]; ovarian carcinoma cell [Zhou 2008]; coronary artery smooth muscle [Backlund 2009]; HEK-293 cell [Backlund 2009, Zhang 2017]; HeLa cell (expressing Bcl-2, overproduction of the Bcl-2 protein does not change the non-native GAPDH localization in the growing HeLa-Bcl-2 cells) [Arutyunova 2013]; HeLa cell (staining of HeLa cells with mAbs 6C5 reveals the predominant accumulation of the non-native forms of GAPDH, i.e. dimers, monomers, the denatured forms of GAPDH, in the nucleus during normal growth) [Arutyunova 2013]; sperm cell [Kuravsky 2014, Kuravsky 2015]; coronary artery smooth muscle cell [Zhang 2017]; JURKAT cell [Zhang 2017]; breast cancer cell [Kunjithapatham 2015]; colon carcinoma cell [Kunjithapatham 2015]
Source tissue in Homo sapiens: HEP-3B cell [Kunjithapatham 2015]; Hep-G2 cell [Kunjithapatham 2015]; MCF-7 cell [Kunjithapatham 2015]; serum (a multimeric high-molecular-weight glyceraldehyde-3-phosphate dehydrogenase, the isozyme is secreted. Low levels of non-serum-specific isozyme GAPDH. The serum-specific high-molecular weight isozyme is also secreted from cancer cells) [Kunjithapatham 2015]; SK-HEP-1 cell [Kunjithapatham 2015]; commercial preparation (purified from erythrocytes) [Danshina 2016]; sperm cell (sperm-specific glyceraldehyde 3-phosphate dehydrogenase, restricted enzyme expression during spermatogenesis) [Danshina 2016]; C33A cell [Kosova 2015]; cervical adenocarcinoma cell [Kosova 2015]; HeLa cell (immunodetection of GAPDH and its adducts with apurinic/apyrimidinic DNA in cell extracts) [Kosova 2015]; SiHa cell [Kosova 2015]; astrocyte (primary culture) [Suzuki 2015]; hippocampus [Suzuki 2015]; astrocytes express SRR in the subiculum of human hippocampal formation [Suzuki 2015]; sperm cell (ejaculated sperm cells, localization of the GAPDHS protein in the sperm head, immunologic analysis, in the principal piece and acrosomal part of the sperm cells, overview) [Margaryan 2015]; eye [Ding 2021]; sperm-specific enzyme GAPDHS is highly expressed in melanoma cells [Ding 2021]; MUM-2B cell [Ding 2021]; OCM-1 cell [Ding 2021]; OM-431 cell [Ding 2021]; semen [Ding 2021]; uveal melanoma cell (GAPDHS displays significantly higher expression in uveal melanoma (UM) than in normal controls) [Ding 2021]
Post-translational modification in Homo sapiens: 4-hydroxy-2-nonenal-modified GAPDH is degraded by cathepsin G [Tsuchiya 2007]; phosphorylation [Seo 2008]; side-chain modification (dimethylation, deamidation, and methionine oxidation) [Seo 2008]; phosphoprotein (phosphorylation of GAPDH by delta protein kinase C (deltaPKC). When deltaPKC is inactive, its GAPDH-docking site may be occupied by a pseudo-GAPDH (psiGAPDH) site, a GAPDH-like sequence that mimics the deltaPKC-binding site on GAPDH, overview) [Qvit 2016]
Variants in Homo sapiens: mutant htt shows co-localization of GAPDH with N-terminus of huntingtin aggregates [Wu 2007]; C152G (mutant retains the ability to interact with but is unable to reactivate DNA repair enzyme APE1) [Azam 2008]; C156G (mutant retains the ability to interact with but is unable to reactivate DNA repair enzyme APE1) [Azam 2008]; C149A (mutant has almost completely lost the ability to bind telomere. Upon expression in A-549 cells, mutant localizes to the nucleus but is unable to confer any significant protection of telomeres against chemotherapy-induced degradation or growth inhibition) [Demarse 2009]; D32A (mutant is unable to bind NAD+, is enzymatically inactive and has almost completely lost the ability to bind telomere. Upon expression in A-549 cells, mutant localizes to the nucleus but is unable to confer any significant protection of telomeres against chemotherapy-induced degradation or growth inhibition) [Demarse 2009]; expression of a highly soluble form of GAPDS truncated at the N-terminus, amino acids 69398. Mutant displays a 3fold increase in catalytic efficiency and shows homotetrameric structure [Chaikuad 2011]; D256R/K260E (site-directed mutagenesis, the double mutation of GAPDH results in loss of detectable binding activity to wild-type capsid N-terminal domain) [Kishimoto 2016]; D256R/K260E/K263E/E267R (site-directed mutagenesis, multiple-substituted GAPDH mutant D256R/K260E/K263E/E267R retains the oligomeric formation with wild-type GAPDH in HIV-1 producing cells, but the incorporation level of the hetero-oligomer is decreased in viral particles. The viruses produced from cells expressing the D256R/K260E/K263E/E267R mutant restores tRNALys3 packaging efficiency because the mutant exerts a dominant negative effect by preventing wild-type GAPDH from binding to matrix region and capsid N-terminal domain and improves the reverse transcription) [Kishimoto 2016]; D256R/K260E/Q264A (site-directed mutagenesis, the mutant lacks the ability to bind to the wild-type capsid N-terminal domain) [Kishimoto 2016]; D256R/K260E/Q264A/E267R (site-directed mutagenesis, the mutant lacks the binding ability to the wild-type capsid N-terminal domain) [Kishimoto 2016]; D356R (site-directed mutagenesis, the mutation leads to loss of the ability to bind to wild-type matrix region) [Kishimoto 2016]; E267R (site-directed mutagenesis, the mutation leads to loss of the ability to bind to wild-type matrix region) [Kishimoto 2016]; K263E (site-directed mutagenesis, the mutation leads to loss of the ability to bind to wild-type matrix region) [Kishimoto 2016]
Variants in Homo sapiens: viral mutations R58E, Q59A or Q63A in the matrix region, and E76R or R82E in the capsid N-terminal domain abrogate the interaction with the C-terminal domain of enzyme GAPDH. SAccharomyces cerevisiae two-hydrib interaction analysis between enzyme GAPDH wild-type and mutants with HIV-1 wild-type and mutant matrix region and capsid N-terminal domain, overview [Kishimoto 2016]; D311N (site-directed mutagenesis, the mutation breaks the salt bridge between the catalytic and NAD+-binding domains, the inactivation rate constant in the presence of GdnHCl increases 6fold, and the value of GdnHCl concentration corresponding to the protein half-denaturation decreases from 1.83 to 1.35 M. The mutation D311N enhances the enzymatic activity of the protein 2fold) [Kuravsky 2014]; E244Q (site-directed mutagenesis, mutation at the interdomain salt bridge) [Kuravsky 2014]; E96Q (site-directed mutagenesis, mutation at the interdomain salt bridge) [Kuravsky 2014]; construction of a plasmid encoding truncated GAPDS lacking 68 N-terminal amino acids (dN-GAPDS) [Kuravsky 2014]; P111A (site-directed mutagenesis, mutation at first position of alpha-helix) [Kuravsky 2014]; P157A (site-directed mutagenesis, mutation at first position of alpha-helix) [Kuravsky 2014]; P164A (site-directed mutagenesis, mutation at beta-turn, the mutant shows reduced thermostability and reduced resistance against guanidine hydrochloride. The Tm value of the heat-absorption curve decreases by 3.3°C compared to the wild-type protein) [Kuravsky 2014]; P197A (site-directed mutagenesis, mutation at beta-turn) [Kuravsky 2014]; P213A (site-directed mutagenesis, mutation at beta-turn) [Kuravsky 2014]; P326A (site-directed mutagenesis, mutation at first position of alpha-helix, the mutant shows reduced thermostability and reduced resistance against guanidine hydrochloride. The Tm value of the heat-absorption curve decreases by 6.0°C compared to the wild-type protein) [Kuravsky 2014]; D311N (site-directed mutagenesis, the mutation breaks the salt bridge between the catalytic and NAD+-binding domains, mutant dN-GAPDS D311N binds NAD+ noncooperatively) [Kuravsky 2015]; E244Q (site-directed mutagenesis, mutation at the interdomain salt bridge, the E244Q substitution does not alter the NAD+-binding significantly. The mutant protein exhibits a well-pronounced positive cooperativity in coenzyme binding) [Kuravsky 2015]; E96Q (site-directed mutagenesis, mutation at the interdomain salt bridge, the E96Q substitution does not alter the NAD+-binding significantly. The mutant protein exhibits a well-pronounced positive cooperativity in coenzyme binding) [Kuravsky 2015]
Variants in Homo sapiens: construction of a plasmid encoding truncated GAPDS lacking 68 N-terminal amino acids (dN-GAPDS). The recombinant GAPDS without the N-terminal sequence (dN-GAPDS) is soluble in contrast to the wild-type [Kuravsky 2015]; D234A (site-directed mutagenesis) [Zhang 2017]; H179A (site-directed mutagenesis, the KD value of cADPR to GAPDHHis179Ala mutant protein is markedly increased compared to wild-type GAPDH enzyme) [Zhang 2017]; construction of three deletion mutants of GAPDH that lack different lengths in their C-terminal regions (GAPDH1-106, GAPDH1-176, and GAPDH1-230). Among these three mutants, GAPDH1-106 shows an affinity with SRR, whereas GAPDH1-176 and GAPDH1-230 do not, suggesting that the catalytic domain interrupts interacting sites in the NAD+-binding domain of GAPDH [Suzuki 2015]; knockdown of GAPDHS in uveal melanoma (UM) cell lines hinders glycolysis by decreasing glucose uptake, lactate production, ATP generation, cell growth and proliferation. Conversely, overexpression of GAPDHS promotes glycolysis, cell growth and proliferation. Transcription factor SOX10 knockdown reduces the activation of GAPDHS, leading to an attenuated malignant phenotype, and SOX10 overexpression promotes the activation of GAPDHS, leading to an enhanced malignant phenotype [Ding 2021]
Subunits in Homo sapiens: dimer (1 * 58000 + 1 * 61000, enzyme form E6.6, SDS-PAGE) [Ryzlak 1988]; tetramer (4 * 29500, enzyme form E8.5, SDS-PAGE) [Ryzlak 1988]; tetramer (x * 36000 + x * 38000, enzyme form E6.8, SDS-PAGE) [Ryzlak 1988]; tetramer (4 * 33000, enzyme form E9.5, SDS-PAGE) [Ryzlak 1988]; tetramer (4 * 36000, SDS-PAGE) [Eby 1979, Mountassif 2009]; homotetramer [Ismail 2005, Kishimoto 2016, Kuravsky 2014]; tetramer [Omodeo Sale 2005, Kim 2007b, Arutyunova 2013, Zhang 2017]; homotetramer (4 * 40000, N-terminally truncated enzyme after trypsin treatment, SDS-PAGE) [Shchutskaya 2008]; monomer (1 * 36000, SDS-PAGE) [Nakajima 2007]; More recombinant glyceraldehyde 3-phosphate dehydrogenase binds to hepatitis B virus regulatory element RNA in vitro and inhibits hepatitis B virus regulatory element function. Overexpression of glyceraldehyde 3-phosphate dehydrogenase depresses the expression of hepatitis B virus antigen [Li 2009]; recombinant GAPDH binds directly with high affinity to a single-stranded oligonucleotide comprising three telomeric DNA repeats. Nucleotides T1, G5, and G6 of the TTAGGG repeat are essential for binding.The stoichiometry of the interaction is 2:1 DNA:GAPDH, and GAPDH appears to form a high-molecular-weight complex when bound to the oligonucleotide [Demarse 2009]; homotetramer (4 * 38000, SDS-PAGE) [Chaikuad 2011]; homotetramer (4 * 37672, MALDI-TOF mass spectrometry) [Chaikuad 2011]; tetramer (N-terminally truncated mutant, crystallization data) [Chaikuad 2011]; molecular docking simulation [Kishimoto 2016]; homotetramer (4 * 37000, about, SDS-PAGE) [Kuravsky 2014, Kuravsky 2015]; the residues P164 (beta-turn), P326 (first position of alpha-helix), and the interdomain salt bridge D311-H124 are significant for the enhanced stability of GAPDS. The salt bridge D311-H124 enhances stability of the active site of GAPDS at the expense of the catalytic activity. The N-terminal domain is hidden inside the cytoskeleton structures and does not interact with the catalytic part of the enzyme [Kuravsky 2014]; three GAPDS-specific salt bridges, E96-H394 and D311-H124 connect the NAD+-binding and the catalytic domains within a single subunit, while E244-R320 is formed between two different subunits [Kuravsky 2015]; tetramer (either treatment with psiGAPDH or direct phosphorylation of GAPDH by deltaPKC decreased GAPDH tetramerization, which corresponded to reduced GAPDH glycolytic activity in vitro and ex vivo) [Qvit 2016]; high-molecular-weight multimers of serum GAPDH, multiple protein bands (about 25, and 50-75 kDa) along with some proteins with weak signals in albumin-depleted serum samples, SDS-PAGE and mass spectrometry. The enzymatic function of serum GAPDH remained unaffected by the multimers [Kunjithapatham 2015]
Subunits in Homo sapiens: x * 35470, apo-form of GADPH isozyme uracil-DNA glycosylase, mass spectrometry [Kosova 2015]; monomer (1 * 45000, SDS-PAGE, isozyme uracil-DNA glycosylase, enzyme as adduct with AP DNA) [Kosova 2015]; x * 37000, SDS-PAGE [Suzuki 2015]; GAPDH is composed of two folding domains, an NAD+-binding domain (residues 2-150) and a catalytic domain (residues 155-312) [Suzuki 2015]; x * 75000, about, recombinant enzyme, SDS-PAGE, x * 45000-50000, native enzyme, SDS-PAGE [Margaryan 2015]; human GAPDH identified by peptide mass fingerprinting and mass spectrometric analysis [Barinova 2017]
Molecular weight in Homo sapiens: 29500 Da (4 * 29500, enzyme form E8.5, SDS-PAGE) [Ryzlak 1988]; 33000 Da (4 * 33000, enzyme form E9.5, SDS-PAGE) [Ryzlak 1988]; 36000 Da (x * 36000 + x * 38000, enzyme form E6.8, SDS-PAGE) [Ryzlak 1988]; 38000 Da (x * 36000 + x * 38000, enzyme form E6.8, SDS-PAGE) [Ryzlak 1988]; 58000 Da (1 * 58000 + 1 * 61000, enzyme form E6.6, SDS-PAGE) [Ryzlak 1988]; 61000 Da (1 * 58000 + 1 * 61000, enzyme form E6.6, SDS-PAGE) [Ryzlak 1988]; 98000 Da (enzyme form E6.6, gel filtration) [Ryzlak 1988]; 120000 Da (enzyme form E8.5, gel filtration) [Ryzlak 1988]; 133000 Da (enzyme form E9.0, gel filtration) [Ryzlak 1988]; 142000 Da (enzyme form E6.8, gel filtration) [Ryzlak 1988]; 142000 Da (equilibrium sedimentation) [Heinz 1982]; 36000 Da (4 * 36000, SDS-PAGE) [Eby 1979, Mountassif 2009]; 144000 Da (gel filtration) [Eby 1979]; 37000 Da [Mazzola 2005]; 40000 Da (SDS-PAGE) [Sojar 2005]; 38000 Da (determined by SDS-PAGE and Western Blot analysis) [Carujo 2006]; 36000 Da (subunit, SDS-PAGE) [Wu 2007]; 40000 Da (4 * 40000, N-terminally truncated enzyme after trypsin treatment, SDS-PAGE) [Shchutskaya 2008]; 58000 Da (full length subunit) [Shchutskaya 2008]; 150000 Da (N-terminally truncated enzyme after trypsin-treatment, Blue Native PAGE) [Shchutskaya 2008]; 36000 Da (SDS-PAGE, native enzyme) [Nakajima 2007]; 150000 Da (PAGE) [Mountassif 2009]; 37672 Da (4 * 37672, MALDI-TOF mass spectrometry) [Chaikuad 2011]; 38000 Da (4 * 38000, SDS-PAGE) [Chaikuad 2011]; 150000 Da (native PAGE) [Kuravsky 2014, Kuravsky 2015]
pH optimum in Homo sapiens: 7 (enzyme form E6.8, two pH optima: pH 7.0 and pH 8.5, with activity between pH 7.5 and pH 8.0 being rather low) [Ryzlak 1988]; 8.5 (enzyme form E6.8, two pH optima: pH 7.0 and pH 8.5, with activity between pH 7.5 and pH 8.0 being rather low) [Ryzlak 1988]; 9.8 (enzyme form E8.5, D-glyceraldehyde 3-phosphate) [Ryzlak 1988]; 7.2-7.3 (reaction with 3-phospho-D-glyceroylphosphate) [Heinz 1982]; 8-8.3 (reaction with D-glyceraldehyde 3-phosphate) [Heinz 1982]; 8-9 [Shchutskaya 2008]; 8-8.3 [Shchutskaya 2008]; 8.5 [Mountassif 2009]; 7.3-8.8 (enzyme isolated from sarcoma tissue, broad) [Patra 2009]; 8.6 (enzyme isolated from normal tissue, sharp optimum) [Patra 2009]; 8.9 (assay at, oxidation) [Kuravsky 2014, Kuravsky 2015]; 8.9 (assay at, oxidation of D-glyceraldehyde 3-phosphate) [Kuravsky 2014, Kuravsky 2015]; 8.5 (assay at) [Zhang 2017]; 7.4 (assay at) [Qvit 2016]; 8 (assay at) [Kosova 2015]; 9 (assay at) [Barinova 2017]
pH range in Homo sapiens: 8.8 (above, sharp decline in activity for enzyme of patients with chronic myeloid leukemia, no similar sharp decline for enzyme of healthy subjects) [Patra 2009]
Temperature optimum in Homo sapiens: 43 °C [Mountassif 2009]; 20 °C (assay at, oxidation) [Kuravsky 2014, Kuravsky 2015]; 20 °C (assay at, oxidation of D-glyceraldehyde 3-phosphate) [Kuravsky 2014, Kuravsky 2015]; 25 °C (assay at) [Zhang 2017, Kunjithapatham 2015]; 37 °C (assay at) [Qvit 2016, Kosova 2015]
pI in Homo sapiens: 7 (below) [Kuravsky 2014]; 8.3 (recombinant truncated enzyme mutant dN-GAPDS) [Kuravsky 2014]; 8.3 (sequence calculation) [Barinova 2017]
Stability in Homo sapiens: binding to erythrocyte membranes stabilizes the enzyme at 4°C [Eby 1979]; acetylleucine chloromethyl ketone binds to GAPDH to modulate the conformation of the enzyme, the modified enzyme is susceptible to chymotrypsin-like protease activity, cleavage at TRp195-Arg196 [Yamaguchi 2003]
Storage in Homo sapiens: at -20°C storage after dialysis following the first (NH4)2SO4 fractionation step during purification, normal muscle and leukocyte enzyme is stable. Enzyme from chronic myeloid leukemia patients and sarcoma tissue loses about 80% of activity. [Patra 2009]; after 6 months of storage, the specific activity of hGAPDH decreases to 10-15% of the original value due to the reversible oxidation of the enzyme. Reactivation of the enzyme by dissolving in 10 mM potassium phosphate, pH 7.4, and 5 mM DTT, to 1 mg/ml concentration, 2-4 h of incubation at 20-25°C, the specific activity of hGAPDH increases 5-7-fold. Alternatively, the enzyme can be dialyzed against required buffer solution containing 5 mM DTT [Barinova 2017]
Crystal structure in Homo sapiens: the structure is presented at 2.5 A resolution [Ismail 2005]; a high-resolution structure of 1.75 A is reported [Jenkins 2006]; crystallization of a a highly soluble form of GAPDS truncated at the N-terminus, amino acids 69398. The structure in complex with NAD+ and phosphate maps the two anion-recognition sites within the catalytic pocket that correspond to the conserved Ps site and Pi site identified in other organisms. The structure in complex with NAD+ and glycerol shows serendipitous binding of glycerol at the Ps and Pi sites [Chaikuad 2011]; in complex with NAD+ and phosphate, hanging drop vapor diffusion method, using 20% (w/v) poly(ethylene glycol) 3350, 0.2 M sodium/potassium phosphate and 10% (v/v) ethylene glycol or in complex with NAD+ and glycerol, hanging drop vapor diffusion method, 20% PEG 3350, 0.2 M Na2SO4, 10% (v/v) ethylene glycol and 0.1 M Bis-Tris propane (pH 6.5) [Chaikuad 2011]; analysis of human GAPDH crystal structure, PDB ID 1U8F [Danshina 2016]; purified recombinant apo-enzyme tGAPDHS, hanging-drop vapor-diffusion method, 10 mg/ml in 10 mM HEPES, pH 7.5, 500 mM NaCl, 5% glycerol, 0.5 mM TCEP, and 0.01% of sodium azide, is mixed in a 1:1 volume ratio with reservoir solution containing 0.2 M Na2SO4, 0.1 M Bis-Tris propane, pH 6.5, and 20% PEG 3350, 20°C, 2 days, crystallization of purified recombinant holoenzyme tGAPDHS in complex with NAD+, hanging-drop vapor-diffusion method, 10 mg/ml in 10 mM HEPES, pH 7.5, 500 mM NaCl, 5% glycerol, 0.5 mM TCEP, and 0.01% of sodium azide, is mixed in a 1:1 volume ratio with reservoir solution 0.2M NaNO3, and 20% PEG3350, 20°C, 2 days, X-ray diffraction structure determination and analysis at a.86 A (apoenzyme) and 1.73 A (holoenzyme) resolutions, method screening [Danshina 2016]
Cloning in Homo sapiens: subcloned into the pET15b vector for expression in Escherichia coli cells [Ismail 2005]; subcloned into a pET14b vector for expression in Escherichia coli BL21DE3 cells [Jenkins 2006]; into a pGEX-5X-3 and a pGFP-C2 vector [Carujo 2006]; expressed in MCF-7 cells [Wu 2007]; expressed in Escherichia coli [Kim 2007a]; expression in COS-7 cells [Kim 2007a]; expressed in Escherichia coli TRG8 cells [Loecken 2008]; expressed in prostate cancer cell lines PC-3 and LNCaP [Harada 2007]; expressed in Escherichia coli strainW3CG and in HeLa cells [Nakajima 2007]; expressed in HEK-293T cells [Seo 2008]; expression in 293Tcells and HepG2.2.15 cells [Li 2009]; expression in COS-7 cell [Jarczowski 2009]; expression in Escherichia coli [Demarse 2009, Chaikuad 2011]; expressed in Escherichia coli BL21(DE3)-R3 cells [Chaikuad 2011]; recombinant expression of wild-type and mutant enzymes in HEK-293 cells [Kishimoto 2016]; recombinant expression of mutant enzymes in Escherichia coli strain BL21(DE3), subcloning in Escherichia coli strain HB101 [Kuravsky 2014]; recombinant expression of wild-type enzyme in Escherichia coli strain BL21 (DE3), subcloning in Escherichia coli strain HB101 [Kuravsky 2014]; recombinant expression of wild-type and mutant enzymes in Escherichia coli strain BL21(DE3), subcloning in Escherichia coli strain HB101 [Kuravsky 2015]; recombinant expression of wild-type enzyme in Escherichia coli strain BL21(DE3), subcloning in Escherichia coli strain HB101 [Kuravsky 2015]; sequence comparisons [Qvit 2016]; recombinant enzyme expression [Danshina 2016]; recombinant enzyme expression of GST-tagged tGAPDHS (amino acids 76-408) in gapA-deficient Escherichia coli strain DS112 [Danshina 2016]; DNA and amino acid sequence determination of isozyme uracil-DNA glycosylase, UDG [Kosova 2015]; gene gapA, quantitative real-time PCR enzyme expression analysis, GAPDHS overexpression in melanoma cells (OCM1 cells), phenotype with and without SOX10 knockout, overview [Ding 2021]; recombinant expression of untagged enzyme in Escherichia coli strain Rosetta 2 (DE3) [Barinova 2017]

References:
[Lambeir 1991] Lambeir, A.M.; Loiseau, A.M.; Kuntz, D.A.; Vellieux, F.M.; Michels, P.A.M.; Opperdoes, F.R. The cytosolic and glycosomal glyceraldehyde-3-phosphate dehydrogenase from Trypanosoma brucei. Kinetic properties and comparison with homologous enzymes (1991), Eur. J. Biochem., 198, 429-435.
[Rogalski 1989] Rogalski, A.A.; Steck, T.L.; Waseem, A. Association of glyceraldehyde-3-phosphate dehydrogenase with the plasma membrane of the intact human red blood cell (1989), J. Biol. Chem., 264, 6438-6446.
[Ryzlak 1988] Ryzlak, M.T.; Pietruszko, R. Heterogeneity of glyceraldehyde-3-phosphate dehydrogenase from human brain (1988), Biochim. Biophys. Acta, 954, 309-324.
[Heinz 1982] Heinz, F.; Freimueller, B. Glyceraldehyde-3-phosphate dehydrogenase from human tissues (1982), Methods Enzymol., 89, 301-305.
[Wang 1980] Wang, C.S.; Alaupovic, P. Glyceraldehyde-3-phosphate dehydrogenase from human erythrocyte membranes. Kinetic mechanism and competitive substrate inhibition by glyceraldehyde 3-phosphate (1980), Arch. Biochem. Biophys., 205, 136-145.
[Eby 1979] Eby, D.; Kirtley, M.E. Isolation and characterization of glyceraldehyde-3-phosphate dehydrogenase from human erythrocyte membranes (1979), Arch. Biochem. Biophys., 198, 608-613.
[Harris 1976] Harris, J.I.; Waters, M. Glyceraldehyde-3-phosphate dehydrogenase (1976), The Enzymes, 3rd Ed. (Boyer, P. D. , ed. ), 13, 1-49.
[Mazzola 2003] Mazzola, J.L.; Sirover, M.A. Subcellular localization of human glyceraldehyde-3-phosphate dehydrogenase is independent of its glycolytic function (2003), Biochim. Biophys. Acta, 1622, 50-56.
[Graven 2003] Graven, K.K.; Bellur, D.; Klahn, B.D.; Lowrey, S.L.; Amberger, E. HIF-2alpha regulates glyceraldehyde-3-phosphate dehydrogenase expression in endothelial cells (2003), Biochim. Biophys. Acta, 1626, 10-18.
[Yamaguchi 2003] Yamaguchi, M.; Tsuchiya, Y.; Hishinuma, K.; Chikuma, T.; Hojo, H. Conformational change of glyceraldehyde-3-phosphate dehydrogenase induced by acetylleucine chloromethyl ketone is followed by unique enzymatic degradation (2003), Biol. Pharm. Bull., 26, 1648-1651.
[Gregus 2005] Gregus, Z.; Nemeti, B. The glycolytic enzyme glyceraldehyde-3-phosphate dehydrogenase works as an arsenate reductase in human red blood cells and rat liver cytosol (2005), Toxicol. Sci., 5, 859-869.
[Ismail 2005] Ismail, S.A.; Park, H.W. Structural analysis of human liver glyceraldehyde-3-phosphate dehydrogenase (2005), Acta Crystallogr. Sect. D, D61, 1508-1513.
[Jenkins 2006] Jenkins, J.L.; Tanner, J.J. High-resolution structure of human D-glyceraldehyde-3-phosphate dehydrogenase (2006), Acta Crystallogr. Sect. D, D62, 290-301.
[Mazzola 2005] Mazzola, J.L.; Sirover, M.A. Aging of human glyceraldehyde-3-phosphate dehydrogenase is dependent on its subcellular localization (2005), Biochim. Biophys. Acta, 1722, 168-174.
[Omodeo Sale 2005] Omodeo Sale, F.; Vanzulli, E.; Caielli, S.; Taramelli, D. Regulation of human erythrocyte glyceraldehyde-3-phosphate dehydrogenase by ferriprotoporphyrin IX (2005), FEBS Lett., 579, 5095-5099.
[Sojar 2005] Sojar, H.T.; Genco, R.J. Identification of glyceraldehyde-3-phosphate dehydrogenase of epithelial cells as a second molecule that binds to Porphyromonas gingivalis fimbriae (2005), FEMS Immunol. Med. Microbiol., 45, 25-30.
[Carujo 2006] Carujo, S.; Estanyol, J.M.; Ejarque, A.; Agell, N.; Bachs, O.; Pujol, M.J. Glyceraldehyde 3-phosphate dehydrogenase is a SET-binding protein and regulates cyclin B-cdk1 activity (2006), Oncogene, 25, 4033-4042.
[Wu 2007] Wu, J.; Lin, F.; Qin, Z. Sequestration of glyceraldehyde-3-phosphate dehydrogenase to aggregates formed by mutant huntingtin (2007), Acta Biochim. Biophys. Sin. (Shanghai), 39, 885-890.
[Kim 2007a] Kim, S.; Lee, J.; Kim, J. Regulation of oncogenic transcription factor hTAF(II)68-TEC activity by human glyceraldehyde-3-phosphate dehydrogenase (GAPDH) (2007), Biochem. J., 404, 197-206.
[Omodeo-Sale 2007] Omodeo-Sale, F.; Cortelezzi, L.; Riva, E.; Vanzulli, E.; Taramelli, D. Modulation of glyceraldehyde 3 phosphate dehydrogenase activity and tyr-phosphorylation of Band 3 in human erythrocytes treated with ferriprotoporphyrin IX (2007), Biochem. Pharmacol., 74, 1383-1389.
[Kuravsky 2007] Kuravsky, M.L.; Muronetz, V.I. Somatic and sperm-specific isoenzymes of glyceraldehyde-3-phosphate dehydrogenase: comparative analysis of primary structures and functional features (2007), Biochemistry, 72, 744-749.
[Shchutskaya 2008] Shchutskaya, Y.Y.; Elkina, Y.L.; Kuravsky, M.L.; Bragina, E.E.; Schmalhausen, E.V. Investigation of glyceraldehyde-3-phosphate dehydrogenase from human sperms (2008), Biochemistry, 73, 185-191.
[Loecken 2008] Loecken, E.M.; Guengerich, F.P. Reactions of glyceraldehyde 3-phosphate dehydrogenase sulfhydryl groups with bis-electrophiles produce DNA-protein cross-links but not mutations (2008), Chem. Res. Toxicol., 21, 453-458.
[Tsuchiya 2007] Tsuchiya, Y.; Okuno, Y.; Hishinuma, K.; Ezaki, A.; Okada, G.; Yamaguchi, M.; Chikuma, T.; Hojo, H. 4-Hydroxy-2-nonenal-modified glyceraldehyde-3-phosphate dehydrogenase is degraded by cathepsin G (2007), Free Radic. Biol. Med., 43, 1604-1615.
[Harada 2007] Harada, N.; Yasunaga, R.; Higashimura, Y.; Yamaji, R.; Fujimoto, K.; Moss, J.; Inui, H.; Nakano, Y. Glyceraldehyde-3-phosphate dehydrogenase enhances transcriptional activity of androgen receptor in prostate cancer cells (2007), J. Biol. Chem., 282, 22651-22661.
[Nakajima 2007] Nakajima, H.; Amano, W.; Fujita, A.; Fukuhara, A.; Azuma, Y.T.; Hata, F.; Inui, T.; Takeuchi, T. The active site cysteine of the proapoptotic protein glyceraldehyde-3-phosphate dehydrogenase is essential in oxidative stress-induced aggregation and cell death (2007), J. Biol. Chem., 282, 26562-26574.
[Kim 2007b] Kim, H.; Deng, L.; Xiong, X.; Hunter, W.D.; Long, M.C.; Pirrung, M.C. Glyceraldehyde 3-phosphate dehydrogenase is a cellular target of the insulin mimic demethylasterriquinone B1 (2007), J. Med. Chem., 50, 3423-3426.
[Seo 2008] Seo, J.; Jeong, J.; Kim, Y.M.; Hwang, N.; Paek, E.; Lee, K.J. Strategy for comprehensive identification of post-translational modifications in cellular proteins, including low abundant modifications: application to glyceraldehyde-3-phosphate dehydrogenase (2008), J. Proteome Res., 7, 587-602.
[Mountassif 2009] Mountassif, D.; Baibai, T.; Fourrat, L.; Moutaouakkil, A.; Iddar, A.; El Kebbaj, M.S.; Soukri, A. Immunoaffinity purification and characterization of glyceraldehyde-3-phosphate dehydrogenase from human erythrocytes (2009), Acta Biochim. Biophys. Sin. (Shanghai), 41, 399-406.
[Cerella 2009] Cerella, C.; DAlessio, M.; Cristofanon, S.; De Nicola, M.; Radogna, F.; Dicato, M.; Diederich, M.; Ghibelli, L. Subapoptogenic oxidative stress strongly increases the activity of the glycolytic key enzyme glyceraldehyde 3-phosphate dehydrogenase (2009), Ann. N. Y. Acad. Sci., 1171, 583-590.
[Li 2009] Li, Y.; Huang, T.; Zhang, X.; Wan, T.; Hu, J.; Huang, A.; Tang, H. Role of glyceraldehyde-3-phosphate dehydrogenase binding to hepatitis B virus posttranscriptional regulatory element in regulating expression of HBV surface antigen (2009), Arch. Virol., 154, 519-524.
[Patra 2009] Patra, S.; Ghosh, S.; Bera, S.; Roy, A.; Ray, S.; Ray, M. Molecular characterization of tumor associated glyceraldehyde-3-phosphate dehydrogenase (2009), Biochemistry (Moscow), 74, 717-727.
[Lu 2008] Lu, J.; Suzuki, T.; Lu, S.; Suzuki, N. Involvement of glyceraldehyde-3-phosphate dehydrogenase in the X-Ray resistance of HeLa cells (2008), Biosci. Biotechnol. Biochem., 72, 2432-2435.
[Vissing 2008] Vissing, K.; Overgaard, K.; Nedergaard, A.; Fredsted, A.; Schjerling, P. Effects of concentric and repeated eccentric exercise on muscle damage and calpain-calpastatin gene expression in human skeletal muscle (2008), Eur. J. Appl. Physiol., 103, 323-332.
[Azam 2008] Azam, S.; Jouvet, N.; Jilani, A.; Vongsamphanh, R.; Yang, X.; Yang, S.; Ramotar, D. Human glyceraldehyde-3-phosphate dehydrogenase plays a direct role in reactivating oxidized forms of the DNA repair enzyme APE1 (2008), J. Biol. Chem., 283, 30632-30641.
[Jarczowski 2009] Jarczowski, F.; Jahreis, G.; Erdmann, F.; Schierhorn, A.; Fischer, G.; Edlich, F. FKBP36 is an inherent multifunctional glyceraldehyde-3-phosphate dehydrogenase inhibitor (2009), J. Biol. Chem., 284, 766-773.
[Yang 2009] Yang, S.; Liu, M.; Tien, C.; Chou, S.; Chang, R. Glyceraldehyde-3-phosphate dehydrogenase (GAPDH) interaction with 3 ends of Japanese encephalitis virus RNA and colocalization with the viral NS5 protein (2009), J. Biomed. Sci., 16, 40.
[Demarse 2009] Demarse, N.A.; Ponnusamy, S.; Spicer, E.K.; Apohan, E.; Baatz, J.E.; Ogretmen, B.; Davies, C. Direct binding of glyceraldehyde 3-phosphate dehydrogenase to telomeric DNA protects telomeres against chemotherapy-induced rapid degradation (2009), J. Mol. Biol., 394, 789-803.
[Zhou 2008] Zhou, Y.; Yi, X.; Stoffer, J.B.; Bonafe, N.; Gilmore-Hebert, M.; McAlpine, J.; Chambers, S.K. The multifunctional protein glyceraldehyde-3-phosphate dehydrogenase is both regulated and controls colony-stimulating factor-1 messenger RNA stability in ovarian cancer (2008), Mol. Cancer Res., 6, 1375-1384.
[Backlund 2009] Backlund, M.; Paukku, K.; Daviet, L.; De Boer, R.A.; Valo, E.; Hautaniemi, S.; Kalkkinen, N.; Ehsan, A.; Kontula, K.K.; Lehtonen, J.Y. Posttranscriptional regulation of angiotensin II type 1 receptor expression by glyceraldehyde 3-phosphate dehydrogenase (2009), Nucleic Acids Res., 37, 2346-2358.
[Koelln 2010] Koelln, J.; Zhang, Y.; Thai, G.; Demetriou, M.; Hermanowicz, N.; Duquette, P.; Van Den Noort, S.; Qin, Y. Inhibition of glyceraldehyde-3-phosphate dehydrogenase activity by antibodies present in the cerebrospinal fluid of patients with multiple sclerosis (2010), J. Immunol., 185, 1968-1975.
[Chaikuad 2011] Chaikuad, A.; Shafqat, N.; Al-Mokhtar, R.; Cameron, G.; Clarke, A.R.; Brady, R.L.; Oppermann, U.; Frayne, J.; Yue, W.W. Structure and kinetic characterization of human sperm-specific glyceraldehyde-3-phosphate dehydrogenase, GAPDS (2011), Biochem. J., 435, 401-409.
[Guido 2010] Guido, R.; Cardoso, C.; De Moraes, M.; Andricopulo, A.; Cass, Q.; Oliva, G. Structural insights into the molecular basis responsible for the effects of immobilization on the kinetic parameters of glyceraldehyde-3-phosphate dehydrogenase from Trypanosoma cruzi and human (2010), J. Braz. Chem. Soc., 21, 1845-1853.
[Kishimoto 2016] Kishimoto, N.; Onitsuka-Kishimoto, A.; Iga, N.; Takamune, N.; Shoji, S.; Misumi, S. The C-terminal domain of glyceraldehyde 3-phosphate dehydrogenase plays an important role in suppression of tRNALys3 packaging into human immunodeficiency virus type-1 particles (2016), Biochem. Biophys. Rep., 8, 325-332 .
[Arutyunova 2013] Arutyunova, E.I.; Domnina, L.V.; Chudinova, A.A.; Makshakova, O.N.; Arutyunov, D.Y.; Muronetz, V.I. Localization of non-native D-glyceraldehyde-3-phosphate dehydrogenase in growing and apoptotic HeLa cells (2013), Biochemistry (Moscow), 78, 91-95 .
[Kuravsky 2014] Kuravsky, M.; Barinova, K.; Marakhovskaya, A.; Eldarov, M.; Semenyuk, P.; Muronetz, V.; Schmalhausen, E. Sperm-specific glyceraldehyde-3-phosphate dehydrogenase is stabilized by additional proline residues and an interdomain salt bridge (2014), Biochim. Biophys. Acta, 1844, 1820-1826 .
[Kuravsky 2015] Kuravsky, M.L.; Barinova, K.V.; Asryants, R.A.; Schmalhausen, E.V.; Muronetz, V.I. Structural basis for the NAD binding cooperativity and catalytic characteristics of sperm-specific glyceraldehyde-3-phosphate dehydrogenase (2015), Biochimie, 115, 28-34 .
[Maurer 2015] Maurer, J.; Bovo, F.; Gomes, E.; Loureiro, H.; Stevan, F.; Zawadzki-Baggio, S.; Nakano, M. Kinetic data of D-glyceraldehyde-3-phosphate dehydrogenase from HeLa cells (2015), Curr. Enzyme Inhib., 11, 124-131 .
[Zhang 2017] Zhang, K.; Sun, W.; Huang, L.; Zhu, K.; Pei, F.; Zhu, L.; Wang, Q.; Lu, Y.; Zhang, H.; Jin, H.; Zhang, L.H.; Zhang, L.; Yue, J. Identifying glyceraldehyde 3-phosphate dehydrogenase as a cyclic adenosine diphosphoribose binding protein by photoaffinity protein-ligand labeling approach (2017), J. Am. Chem. Soc., 139, 156-170 .
[Qvit 2016] Qvit, N.; Joshi, A.U.; Cunningham, A.D.; Ferreira, J.C.; Mochly-Rosen, D. Glyceraldehyde-3-phosphate dehydrogenase (GAPDH) protein-protein interaction inhibitor reveals a non-catalytic role for GAPDH oligomerization in cell death (2016), J. Biol. Chem., 291, 13608-13621 .
[Kunjithapatham 2015] Kunjithapatham, R.; Geschwind, J.F.; Devine, L.; Boronina, T.N.; OMeally, R.N.; Cole, R.N.; Torbenson, M.S.; Ganapathy-Kanniappan, S. Occurrence of a multimeric high-molecular-weight glyceraldehyde-3-phosphate dehydrogenase in human serum (2015), J. Proteome Res., 14, 1645-1656 .
[Danshina 2016] Danshina, P.; Qu, W.; Temple, B.; Rojas, R.; Miley, M.; Machius, M.; Betts, L.; OBrien, D. Structural analyses to identify selective inhibitors of glyceraldehyde 3-phosphate dehydrogenase-S, a sperm-specific glycolytic enzyme (2016), Mol. Hum. Reprod., 22, 410-426 .
[Kosova 2015] Kosova, A.A.; Khodyreva, S.N.; Lavrik, O.I. Glyceraldehyde-3-phosphate dehydrogenase (GAPDH) interacts with apurinic/apyrimidinic sites in DNA (2015), Mutat. Res., 779, 46-57 .
[Suzuki 2015] Suzuki, M.; Sasabe, J.; Miyoshi, Y.; Kuwasako, K.; Muto, Y.; Hamase, K.; Matsuoka, M.; Imanishi, N.; Aiso, S. Glycolytic flux controls D-serine synthesis through glyceraldehyde-3-phosphate dehydrogenase in astrocytes (2015), Proc. Natl. Acad. Sci. USA, 112, E2217-E2224 .
[Margaryan 2015] Margaryan, H.; Dorosh, A.; Capkova, J.; Manaskova-Postlerova, P.; Philimonenko, A.; Hozak, P.; Peknicova, J. Characterization and possible function of glyceraldehyde-3-phosphate dehydrogenase-spermatogenic protein GAPDHS in mammalian sperm (2015), Reprod. Biol. Endocrinol., 13, 15 .
[Ding 2021] Ding, X.; Wang, L.; Chen, M.; Wu, Y.; Ge, S.; Li, J.; Fan, X.; Lin, M. Sperm-specific glycolysis enzyme glyceraldehyde-3-phosphate dehydrogenase regulated by transcription factor SOX10 to promote uveal melanoma tumorigenesis (2021), Front. Cell Dev. Biol., 9, 610683 .
[Barinova 2017] Barinova, K.V.; Eldarov, M.A.; Khomyakova, E.V.; Muronetz, V.I.; Schmalhausen, E.V. Isolation of recombinant human untagged glyceraldehyde-3-phosphate dehydrogenase from E.coli producer strain (2017), Protein Expr. Purif., 137, 1-6 .